# PPP2R5D
Type: protein
Organism: Homo sapiens
Identifier: Q14738
Protein name: Serine/threonine-protein phosphatase 2A 56 kDa regulatory subunit delta isoform

Curated causal relations that act on it:
ATM (Serine-protein kinase ATM) up-regulates the activity of PPP2R5D by phosphorylation.
  Evidence (PMID 21460856; Homo sapiens, U2-OS cell): In the present study, we demonstrate that ataxia-telangiectasia mutated (ATM) directly phosphorylates and specifically regulates B56γ3, B56γ2 and B56δ, after DNA damage. We further show that phosphorylation of B56γ3 at Ser510 leads to an increase in B56γ3-PP2A complexes, and direction of PP2A phosphatase activity toward the substrate p53, activating its tumor-suppressive functions. we show that Ser510 phosphorylation significantly enhances the ability of B56γ3 to inhibit cell proliferation and anchorage-independent growth.

PRKACA (cAMP-dependent protein kinase catalytic subunit alpha) up-regulates PPP2R5D by phosphorylation at Ser573 (KVLLRRKsELPQDVY).
  Evidence (PMID 17301223; Homo sapiens): Protein kinase a activates protein phosphatase 2a by phosphorylation of the b56delta subunit.